Organism: Homo sapiens

Subunits
Lysine-specific histone demethylase 1A (KDM1A, UniProt O60341), EC 1.-.-.-. Histone demethylase that demethylates both 'Lys-4' (H3K4me) and 'Lys-9' (H3K9me) of histone H3, thereby acting as a coactivator or a corepressor, depending on the context. Acts by oxidizing the substrate by FAD to generate the corresponding imine that is subsequently hydrolyzed. Acts as a corepressor by mediating demethylation of H3K4me, a specific tag for epigenetic transcriptional activation. Demethylates both mono- (H3K4me1) and di-methylated (H3K4me2) H3K4me. May play a role in the repression of neuronal genes. Alone, it is unable to demethylate H3K4me on nucleosomes and requires the presence of RCOR1/CoREST to achieve such activity. Also acts as a coactivator of androgen receptor (ANDR)-dependent transcription, by being recruited to ANDR target genes and mediating demethylation of H3K9me, a specific tag for epigenetic transcriptional repression. The presence of PRKCB in ANDR-containing complexes, which mediates phosphorylation of 'Thr- 6' of histone H3 (H3T6ph), a specific tag that prevents demethylation H3K4me, prevents H3K4me demethylase activity of KDM1A. Demethylates di-methylated 'Lys-370' of p53/TP53 which prevents interaction of p53/TP53 with TP53BP1 and represses p53/TP53-mediated transcriptional activation. Demethylates and stabilizes the DNA methylase DNMT1. Required for gastrulation during embryogenesis
General transcription factor II-I (GTF2I, UniProt P78347). Interacts with the basal transcription machinery by coordinating the formation of a multiprotein complex at the C-FOS promoter, and linking specific signal responsive activator complexes. Promotes the formation of stable high-order complexes of SRF and PHOX1 and interacts cooperatively with PHOX1 to promote serum-inducible transcription of a reporter gene deriven by the C-FOS serum response element (SRE). Acts as a coregulator for USF1 by binding independently two promoter elements, a pyrimidine-rich initiator (Inr) and an upstream E-box. Required for the formation of functional ARID3A DNA-binding complexes and for activation of immunoglobulin heavy-chain transcription upon B-lymphocyte activation.
Histone deacetylase 1 (HDAC1, UniProt Q13547), EC 3.5.1.98. Responsible for the deacetylation of lysine residues on the N-terminal part of the core histones (H2A, H2B, H3 and H4). Histone deacetylation gives a tag for epigenetic repression and plays an important role in transcriptional regulation, cell cycle progression and developmental events. Histone deacetylases act via the formation of large multiprotein complexes. Deacetylates SP proteins, SP1 and SP3, and regulates their function. Component of the BRG1-RB1-HDAC1 complex, which negatively regulates the CREST-mediated transcription in resting neurons. Upon calcium stimulation, HDAC1 is released from the complex and CREBBP is recruited, which facilitates transcriptional activation. Deacetylates TSHZ3 and regulates its transcriptional repressor activity. Deacetylates 'Lys-310' in RELA and thereby inhibits the transcriptional activity of NF-kappa-B. Deacetylates NR1D2 and abrogates the effect of KAT5-mediated relieving of NR1D2 transcription repression activity. Component of a RCOR/GFI/KDM1A/HDAC complex that suppresses, via histone deacetylase (HDAC) recruitment, a number of genes implicated in multilineage blood cell development. Involved in CIART-mediated transcriptional repression of the circadian transcriptional activator: CLOCK-ARNTL/BMAL1 heterodimer. Required for the transcriptional repression of circadian target genes, such as PER1, mediated by the large PER complex or CRY1 through histone deacetylation.
Histone deacetylase 2 (HDAC2, UniProt Q92769), EC 3.5.1.98. Forms transcriptional repressor complexes by associating with MAD, SIN3, YY1 and N-COR. Interacts in the late S-phase of DNA-replication with DNMT1 in the other transcriptional repressor complex composed of DNMT1, DMAP1, PCNA, CAF1. Deacetylates TSHZ3 and regulates its transcriptional repressor activity
Zinc finger MYM-type protein 3 (ZMYM3, UniProt Q14202). Plays a role in the regulation of cell morphology and cytoskeletal organization.

Enzyme or complex: XFIM complex